Organism: Aspergillus terreus NIH2624
Core enzymes: none

Genes, in cluster order
- ataS (ATEG_01465; EAU38222.1; 287 aa, -): methyltransferase AtaS

References: PMID 30096370, doi:10.1016/j.fgb.2018.08.001

The cluster makes acetylaranotin (FunBGCs FBGC00399).